Caption: Our previous work suggests that Pam-3-cys, which signals DCs through TLR2, induces robust IL-10 and IL-6 but little IL-12(p70) (13, 14). Induction of IL-10 and impaired IL-12(p70) production appear to be critically regulated by ERK activation, which results in the phosphorylation and stabilization of c-Fos, a repressor of IL-12 (13, 14). Such a DC cytokine profile appears to bias toward the Th2 pathway. In the present paper, we demonstrate that zymosan signals to DCs via both TLR2 and dectin-1, inducing the expression of abundant IL-10 but little IL-12(p70) or IL-6. Unlike the case with Pam-3-cys, impairment of IL-12(p70) and induction of c-Fos are not dependent on c-Fos. Induction of IL-10 represses the induction of proinflammatory cytokines, including IL-12, IL-6, and TNF-α. In addition to these effects on DCs, zymosan also induces biologically active TGF-β in macrophages. In this case, the robust induction of IL-10 and TGF-β coupled with impaired induction of IL-6 and IL-12(p70) appears to induce immunological tolerance.
Paper: Yeast zymosan, a stimulus for TLR2 and dectin-1, induces regulatory antigen-presenting cells and immunological tolerance. Stephanie Dillon, et al. J Clin Invest. 2006 Apr 3;116(4):916-928. PMC1401484, Figure 10
Pathway figure: Yeast zymosan, a stimulus for TLR2 and dectin-1, induces regulatory antigen-presenting cells and immunological tolerance
